A drug

Properties
  Formula: C20H31NO. HCl
  Exact mass: 337.2172
  Mol weight: 337.93

Efficacy
  Antiparkinsonian, Muscarinic acetylcholine receptor antagonist

Diseases
  Parkinsonism

Pathways of the targets
  Neuroactive ligand-receptor interaction (hsa04080)
  Cholinergic synapse (hsa04725)

Class
  Neuropsychiatric agent
  DG01491  Muscarinic cholinergic receptor antagonist
  DG01745  Anticholinergic antiparkinson agent
  DG01967  Antiparkinson agent

This drug is Trihexyphenidyl hydrochloride (JP19/USP).
KEGG drug D00787
Also called: Artane (TN)

Products
  TRIHEXYPHENIDYL HYDROCHLORIDE (A-S Medication Solutions), TRIHEXYPHENIDYL HYDROCHLORIDE (A-S Medication Solutions), TRIHEXYPHENIDYL HYDROCHLORIDE (Actavis Pharma), TRIHEXYPHENIDYL HYDROCHLORIDE (Bionpharma), TRIHEXYPHENIDYL HYDROCHLORIDE (Golden State Medical Supply), TRIHEXYPHENIDYL HYDROCHLORIDE (Mikart), TRIHEXYPHENIDYL HYDROCHLORIDE (Natco Pharma Limited), TRIHEXYPHENIDYL HYDROCHLORIDE (Novitium Pharma LLC), TRIHEXYPHENIDYL HYDROCHLORIDE (Pharmaceutical Associates), TRIHEXYPHENIDYL HYDROCHLORIDE (REMEDYREPACK), TRIHEXYPHENIDYL HYDROCHLORIDE (REMEDYREPACK), TRIHEXYPHENIDYL HYDROCHLORIDE (REMEDYREPACK), TRIHEXYPHENIDYL HYDROCHLORIDE (REMEDYREPACK), TRIHEXYPHENIDYL HYDROCHLORIDE (REMEDYREPACK), TRIHEXYPHENIDYL HYDROCHLORIDE (REMEDYREPACK), TRIHEXYPHENIDYL HYDROCHLORIDE (REMEDYREPACK), TRIHEXYPHENIDYL HYDROCHLORIDE (REMEDYREPACK), TRIHEXYPHENIDYL HYDROCHLORIDE (Rising Pharmaceuticals), TRIHEXYPHENIDYL HYDROCHLORIDE (Versapharm Incorporated)

Classification
  Anatomical Therapeutic Chemical (ATC) classification > N NERVOUS SYSTEM > N04 ANTI-PARKINSON DRUGS > N04A ANTICHOLINERGIC AGENTS > N04AA Tertiary amines > N04AA01 Trihexyphenidyl
  USP drug classification > Antiparkinson Agents > Anticholinergics > Trihexyphenidyl
  Therapeutic category of drugs in Japan > 1  Agents affecting nervous system and sensory organs > 11  Agents affecting central nervous system > 116  Antiparkinsonian agents > 1169  Others
  Drug groups > Neuropsychiatric agent > DG01491  Muscarinic cholinergic receptor antagonist > DG01745  Anticholinergic antiparkinson agent > DG00851  Trihexyphenidyl
  Drug groups > Neuropsychiatric agent > DG01967  Antiparkinson agent > DG00851  Trihexyphenidyl
  Drug classes > Neuropsychiatric agent > DG01967  Antiparkinson agent
  Target-based classification of drugs > G Protein-coupled receptors > Rhodopsin family > Acetylcholine (muscarinic) > CHRM
  Drugs listed in the Japanese Pharmacopoeia > Chemicals

Comment
  Therapeutic category: 1169
  ATC code: N04AA01
  Chemical structure group: DG00851
  Product (DG00851): D00787<JP/US>

Cross-references
  CAS: 52-49-3
  PubChem: 7847852
  ChEBI: 9721
  LigandBox: D00787
  NIKKAJI: J231.242E
